Organism: Legionella pneumophila (strain Lens)

Sub-pathway: glycine from L-threonine
Step 1 of 2: L-threonine 3-dehydrogenase, gene tdh (lpl0739), UniProt Q5WYJ7, EC 1.1.1.103
  L-threonine + NAD(+) = (2S)-2-amino-3-oxobutanoate + NADH + H(+) [RHEA:13161]
  Cofactors: Zn(2+)
  Location: Cytoplasm
  Function: Catalyzes the NAD(+)-dependent oxidation of L-threonine to 2-amino-3-ketobutyrate.
  Evidence for the pathway: by sequence model

Pathway: L-threonine degradation via oxydo-reductase pathway (amino-acid degradation) in Legionella pneumophila (strain Lens).
